Regulon: BirA regulon
Species: Shewanella pealeana ATCC 700345
Database: RegPrecise 3
Biological process: Biotin biosynthesis
Effector: Biotin
Regulator family: BirA
Regulator locus tag: Spea_0168
Regulog: BirA - Shewanellaceae
Regulator type: Transcription factor
Regulation mode: repressor
Size: 5 genes in 2 operons
Method: comparative genomics reconstruction; positions are relative to the first gene's start codon

Regulated operons:
- bioA. Site: CTGTCAATG-(15)-GGTTTACTA at -44 (score 7.3). Genes: bioA (Spea_1800): Adenosylmethionine-8-amino-7-oxononanoate aminotransferase (EC 2.6.1.62).
- bioB-bioF-bioC-bioD. Site: TAGTAAACC-(15)-CATTGACAG at -238 (score 7.3). Genes: bioB (Spea_1801): Biotin synthase (EC 2.8.1.6); bioF (Spea_1802): 8-amino-7-oxononanoate synthase (EC 2.3.1.47); bioC (Spea_1803): Biotin synthesis protein bioC; bioD (Spea_1804): Dethiobiotin synthetase (EC 6.3.3.3).
